MNXR153626: ferredoxin:thioredoxin disulfide oxidoreductase

Reaction: 2 a reduced ferredoxin [iron-sulfur] cluster (MNXM169) + 2 H(+) (MNXM1) + Thioredoxin disulfide (MNXM729077) = 2 an oxidized ferredoxin [iron-sulfur] cluster (MNXM178) + Thioredoxin (MNXM741334)
Mass and charge balanced.
Compounds:
- a reduced ferredoxin [iron-sulfur] cluster (MNXM169; metacycM:Reduced-ferredoxins), Fe2S2*8, charge 1, SMILES [*][*][Fe+2]1([*][*])[S-2][Fe+3]([*][*])([*][*])[S-2]1
- H(+) (MNXM1; mnx:PROTON), H, charge 1, SMILES [H+]
- Thioredoxin disulfide (MNXM729077; keggC:C00343), C10H12N4O4S2*4, charge 0, SMILES [*]N[C@H]1CSSC[C@@H](C([*])=O)NC(=O)[C@H]([*])NC(=O)[C@H]([*])NC1=O
- an oxidized ferredoxin [iron-sulfur] cluster (MNXM178; metacycM:Oxidized-ferredoxins), Fe2S2*8, charge 2, SMILES [*][*][Fe+3]1([*][*])[S-2][Fe+3]([*][*])([*][*])[S-2]1
- Thioredoxin (MNXM741334; keggC:C00342), C10H14N4O4S2*4, charge 0, SMILES [*]N[C@@H](CS)C(=O)N[C@@H]([*])C(=O)N[C@@H]([*])C(=O)N[C@@H](CS)C([*])=O
EC numbers: 1.8.7.2 (ferredoxin:thioredoxin reductase)

The same reaction in each source database:
- KEGG R09502 (ferredoxin:thioredoxin disulfide oxidoreductase): 2 Reduced ferredoxin + Thioredoxin disulfide + 2 H+ <=> 2 Oxidized ferredoxin + Thioredoxin
